The Plasmodium Early Transcribed Ring Stage Membrane Protein (ETRAMP) Family (TC 9.B.19)

Transporter Classification Database family. Class 9: Incompletely Characterized Transport Systems; subclass 9.B: Putative transport proteins. 4 transport systems.

9.B.19.1.1  Plasmodium ring stage membrane protein, ETRAMP, of 106 aas and 2 TMSs, the first being the signal peptide, and the other a typical TMS in this mature highly charged protein. These proteins interact with host lipoproteins (Vignali et al. 2008).
Example: ETRAMP protein of Plasmodium falciparum [Alveolata]
Protein: O96128 - Early transcribed membrane protein 2, ETRAMP2 - Plasmodium falciparum (isolate 3D7) - 2 TMS

9.B.19.1.2  Small exported protein 2, SEP2, of 151 aas and 2 TMSs. It is present throughout the parasite life cycle and is released during gliding motility of salivary gland sporozoites. (Currà et al. 2013).
Example: SEP2 of Plasmodium berghei [Alveolata]
Protein: Q8MNY4 - Small exported protein 2 - Plasmodium berghei - 2 TMS

9.B.19.1.3  ETRAMP family member of 127 aas and 2 TMSs.
Example: ETRAMP family member of Plasmodium cynomolgi [Alveolata]
Protein: K6UQV1 - Early transcribed membrane protein - Plasmodium cynomolgi strain B - 2 TMS

9.B.19.1.4  ETRAMP famiy protein of 208 aas and 2 TMSs.
Example: ETRAMP family member of Plasmodium vivax [Alveolata]
Protein: A5KC26 - Early transcribed membrane protein (ETRAMP) - Plasmodium vivax (strain Salvador I) - 1 TMS